MNXR112336: R08843

Reaction: 1D-1-guanidino-1-deoxy-3-dehydro-scyllo-inositol = 1-guanidino-1-deoxy-scyllo-inositol
Not balanced or not checked.
Compounds:
- 1D-1-guanidino-1-deoxy-3-dehydro-scyllo-inositol (MNXM1371278; chebi:58291), C7H14N3O5, charge 1, SMILES NC(=[NH2+])N[C@H]1[C@H](O)[C@@H](O)[C@H](O)C(=O)[C@@H]1O
- 1-guanidino-1-deoxy-scyllo-inositol (MNXM3422; chebi:58016), C7H16N3O5, charge 1, SMILES NC(=[NH2+])N[C@H]1[C@H](O)[C@@H](O)[C@H](O)[C@@H](O)[C@@H]1O

The same reaction in each source database:
- KEGG R08843: 1-Guanidino-1-deoxy-scyllo-inositol <=> 1D-1-Guanidino-1-deoxy-3-dehydro-scyllo-inositol
- ModelSEED rxn15817 (R08843; 1-guanidino-1-deoxy-scyllo-inositol dehydrogenase): 1-Guanidino-1-deoxy-scyllo-inositol = 2 H+ + 1D-1-Guanidino-1-deoxy-3-dehydro-scyllo-inositol
